Text mining of the figure suggests these Homo sapiens genes: SIRT1, TFAM, NRF1
Text mining of the figure suggests these Mus musculus genes: Sirt1, Tfam, Nrf1

Caption: Schematic diagram illustrating the proposed SIRT1 signaling pathway involved in PGC1α/mitochondrial biogenesis that exerted an endogenous protective mechanism in the hippocampal neuronal tissue following experimental status epilepticus. Excitotoxicity induced by experimental status epilepticus may activate SIRT1 expression that can lead to the deacetylation (Ac) of PGC-1α by SIRT1 and induce mitochondrial biogenesis machinery expression in hippocampal neuronal cells. Downregulation of SIRT1 by Sirt1 gene knockdown decreased mitochondrial biogenesis machinery expression, which was accompanied by impaired mitochondrial respiratory function, increased protein oxidation, and raised the apoptotic process and neuronal damage.
Paper: Sirtuin 1 Regulates Mitochondrial Biogenesis and Provides an Endogenous Neuroprotective Mechanism Against Seizure-Induced Neuronal Cell Death in the Hippocampus Following Status Epilepticus. Yao-Chung Chuang, et al. Int J Mol Sci. 2019 Jul;20(14):3588. PMC6678762, F6
Pathway figure: Schematic diagram illustrating the proposed SIRT1 signaling pathway involved in PGC1A/mitochondrial biogenesis that exerted an endogenous protective mechanism in the hippocampal neuronal tissue following experimental status epilepticus
